Type: synthetic organic

Targets:
1. phosphatidylinositol-4,5-bisphosphate 3-kinase catalytic subunit beta [PIK3CB] (inhibitor, inhibition; pIC50 7.1; human)
2. phosphatidylinositol-4,5-bisphosphate 3-kinase catalytic subunit delta [PIK3CD] (inhibitor, inhibition; pIC50 9.5; human)
3. phosphatidylinositol-4,5-bisphosphate 3-kinase catalytic subunit gamma [PIK3CG] (inhibitor, inhibition; pIC50 7.4; human)

Ligand: amdizalisib